# UDP-N-acetyl-D-glucosamine + G00015 <=> UDP + G00019
KEGG reaction R05986

## Equation
UDP-N-acetyl-D-glucosamine + G00015 <=> UDP + G00019

## Pathways
- N-Glycan biosynthesis (map00510)
- Metabolic pathways (map01100)

## Modules
- N-glycan biosynthesis, complex type (M00075)

## Enzymes
- beta-1,4-mannosyl-glycoprotein 4-beta-N-acetylglucosaminyltransferase (EC 2.4.1.144)

## Orthologs
- beta-1,4-mannosyl-glycoprotein beta-1,4-N-acetylglucosaminyltransferase (MGAT3, K00737): human MGAT3; Arabidopsis AT1G12990, AT1G67880, AT2G13290, AT3G01620, AT3G27540, AT5G14480

## Cross-references
- RHEA: 15512 56067
